ALDH6A1 deficiency
KEGG variant 4329v1, Homo sapiens
Type: Loss of function
Gene: ALDH6A1  aldehyde dehydrogenase 6 family member A1

## Variations
mutations; OmimVar: 603178

## Networks
Valine, leucine and isoleucine degradation (nt06024)

## Diseases
Methylmalonate semialdehyde dehydrogenase deficiency (H02285)

## References
Chambliss KL et al. Molecular characterization of methylmalonate semialdehyde dehydrogenase deficiency. J Inherit Metab Dis 23:497-504 (2000) doi:10.1023/A:1005616315087
